MNXR164011: reaction in the MetaNetX namespace

Reaction: FADH2 (MNXM1105762) + 2 H(+) (MNXM1) + O2 (MNXM735438) + (3Z,5S,6E,8E,10E)-1-aminododeca-3,6,8,10-tetraen-5-ol (MNXM818441) = FAD (MNXM1364149) + (1E,3S,4Z)-7-amino-1-{3-[(1E)-prop-1-en-1-yl]oxiran-2-yl}hepta-1,4-dien-3-ol (MNXM818440) + H2O (WATER)
Mass and charge balanced.
Compounds:
- FADH2 (MNXM1105762; chebi:58307), C27H33N9O15P2, charge -2, SMILES CC1=CC2=C(C=C1C)N(C[C@H](O)[C@H](O)[C@H](O)COP(=O)([O-])OP(=O)([O-])OC[C@H]1O[C@@H](N3C=NC4=C3N=CN=C4N)[C@H](O)[C@@H]1O)C1=C(N2)C(=O)NC(=O)N1
- H(+) (MNXM1; mnx:PROTON), H, charge 1, SMILES [H+]
- O2 (MNXM735438; chebi:15379), O2, charge 0, SMILES O=O
- (3Z,5S,6E,8E,10E)-1-aminododeca-3,6,8,10-tetraen-5-ol (MNXM818441; metacycM:CPD-19931), C12H20NO, charge 1, SMILES C/C=C/C=C/C=C/[C@@H](O)/C=C\CC[NH3+]
- FAD (MNXM1364149; chebi:57692), C27H33N9O15P2, charge 0, SMILES CC1=CC2=C(C=C1C)N(C[C@H](O)[C@H](O)[C@H](O)COP(=O)(O)OP(=O)(O)OC[C@H]1O[C@@H](N3C=NC4=C3N=CN=C4N)[C@H](O)[C@@H]1O)C1=NC(=O)NC(=O)C1=N2
- (1E,3S,4Z)-7-amino-1-{3-[(1E)-prop-1-en-1-yl]oxiran-2-yl}hepta-1,4-dien-3-ol (MNXM818440; metacycM:CPD-19930), C12H20NO2, charge 1, SMILES C/C=C/C1OC1/C=C/[C@@H](O)/C=C\CC[NH3+]
- H2O (WATER; mnx:WATER), H2O, charge 0, SMILES [H]O[H]

The same reaction in each source database:
- MetaCyc RXN-18636: (3Z,5S,6E,8E,10E)-1-aminododeca-3,6,8,10-tetraen-5-ol + dioxygen + FADH2 => (1E,3S,4Z)-7-amino-1-{3-[(1E)-prop-1-en-1-yl]oxiran-2-yl}hepta-1,4-dien-3-ol + H2O + FAD + H+
- ModelSEED rxn43047: O2 + FADH2 + (3Z,5S,6E,8E,10E)-1-aminododeca-3,6,8,10-tetraen-5-ol = H2O + FAD + (1E,3S,4Z)-7-amino-1-{3-[(1E)-prop-1-en-1-yl]oxiran-2-yl}hepta-1,4-dien-3-ol
